Pathway: NAD(+) biosynthesis
Organism: Aeropyrum pernix (strain ATCC 700893 / DSM 11879 / JCM 9820 / NBRC 100138 / K1)

Class: Cofactor biosynthesis

Sub-pathway: NAD(+) from deamido-NAD(+) (ammonia route)
Step 1 of 1: NH(3)-dependent NAD(+) synthetase, gene nadE (APE_1958.1), UniProt Q9YAI1, EC 6.3.1.5
  deamido-NAD(+) + NH4(+) + ATP = AMP + diphosphate + NAD(+) + H(+) [RHEA:21188]
  Evidence for the pathway: by sequence model

Sub-pathway: NAD(+) from nicotinamide D-ribonucleotide
Step 1 of 1: Nicotinamide-nucleotide adenylyltransferase, gene APE_0513.1, UniProt Q9YER8, EC 2.7.7.1
  beta-nicotinamide D-ribonucleotide + ATP + H(+) = diphosphate + NAD(+) [RHEA:21360]
  Location: Cytoplasm
